Candidate Homo sapiens genes, from OCR of the figure and alias matching: CXCR5, ICOS, CD40, BCR, GC
Candidate Mus musculus genes, from OCR of the figure and alias matching: Cxcr5, Icos, Icosl, Cd40, Bcr, Gc, lg

Caption: Immune responses to protein antigens involve the formation of germinal centres (GCs) within B cell follicles, in which activated B cells undergo clonal expansion and a series of differentiation events, which leads to the generation of antibody-secreting plasma cells or memory B cells. The initial step of GC formation involves interactions between antigen-primed T cells and B cells on the border of the T cell zone and the B cell follicle, which are required for differentiation of the CD4+ T cells into follicular helper T (TFH) cells. The T cell–B cell interaction is initiated through TCR interaction with the MHC–antigen complex and also requires the ICOS–ICOSL interaction. Ligation of CD40 and BAFFR by their ligands, CD40L and BAFF, induces non-canonical NF-κB signalling in B cells, which is important for maintaining high levels of ICOSL expression and, thus, TFH cell differentiation. TFH cells, in turn, promote the clonal expansion and differentiation of B cells in the subsequent steps of GC reactions. Non-canonical nuclear factor-κB (NF-κB) signalling regulates GC reactions through promoting the survival of naive B cells, the differentiation of TFH cells by inducing the expression of inducible co-stimulator ligand (ICOSL) in B cells, GC cell expansion, GC B cell survival, immunoglobulin (Ig) class switching, somatic hypermutation (SHM) and plasma cell survival,,,–,. In addition, non-canonical NF-κB signalling also functions in stromal cells to mediate the induction of chemokines required for the formation of B cell follicles and the follicular dendritic cell network, which in turn are crucial for GC formation (not shown in Figure). BAFF, B cell activating factor; BAFFR, BAFF receptor; BCR, B cell receptor; CXCR5, CXC-chemokine ligand 5; DC, dendritic cell; FDC, follicular dendritic cell; TCR, T cell receptor.
Paper: The non-canonical NF-κB pathway in immunity and inflammation. Shao-Cong Sun. Nat Rev Immunol. ;17(9):545-558. PMC5753586, F3
Pathway figure: Non-canonical NFKB pathway in immunity and inflammation
